Candidate Homo sapiens genes, from OCR of the figure and alias matching: SERPINE1, SHH, TGFB1, POU6F1

Caption: Schematic of proposed mechanisms underlying MSC-enhanced tPA. Our previous studies show that administration of MSCs significantly increased tPA in astrocytes in the ipsilateral IBZ and coculture of MCS with neural parenchymal cells upregulated mRNA and protein levels of Shh and tPA, which were abolished by the small interfering RNA (siRNA) that reduces the expression of the Shh gene (siRNA-Shh), and cyclopamine that specifically blocks Shh signaling (; ). These data suggest that MSC stimulation of the Shh pathway mediates this increase of tPA. Our in vivo data support the observation that administration of MSCs not only increases tPA but also significantly reduces PAI-1 expression in astrocytes. The TGF-β pathway regulates PAI-1 expression (; ). Our in vitro data show that MSCs repress the TGF-β pathway in astrocytes, which may lead to reduced PAI-1 expression. Blockage of the TGF-β pathway in astrocytes by a TGF-β neutralizing antibody abolished PAI-1 induced by coculture of MSCs and astrocytes. These data suggest that MSCs interact with astrocytes to enhance tPA and concurrently reduce PAI-1 via the TGF-β pathway. The spatiotemporal pattern in the adult IBZ of how the Shh pathway upregulates tPA expression in parenchymal cells and the TGF-β pathway regulates PAI-1 expression in activated astrocytes, have not been fully investigated.
Paper: The Role of Astrocytes in Mediating Exogenous Cell-Based Restorative Therapy for Stroke. Yi Li, et al. Glia. ;62(1):1-16. PMC3947888, F1
Pathway figure: Schematic of proposed mechanisms underlying MSC-enhanced tPA
